# RNF144A
Organism: Homo sapiens
Identifier: P50876
Protein name: E3 ubiquitin-protein ligase RNF144A

Regulation collected from pathway and interaction resources:
1. BIRC6+RPS27A complex activates RNF144A [SIGNOR; PMID 34199813]
2. BIRC6+UBA52 complex activates RNF144A [SIGNOR; PMID 34199813]
3. BIRC6+UBB complex activates RNF144A [SIGNOR; PMID 34199813]
4. BIRC6+UBC complex activates RNF144A [SIGNOR; PMID 34199813]
5. RPS27A+UBE2A complex activates RNF144A [SIGNOR; PMID 34199813]
6. RPS27A+UBE2B complex activates RNF144A [SIGNOR; PMID 34199813]
7. RPS27A+UBE2C complex activates RNF144A [SIGNOR; PMID 34199813]
8. RPS27A+UBE2D1 complex activates RNF144A [SIGNOR; PMID 34199813]
9. RPS27A+UBE2D2 complex activates RNF144A [SIGNOR; PMID 34199813]
10. RPS27A+UBE2D3 complex activates RNF144A [SIGNOR; PMID 34199813]
11. RPS27A+UBE2D4 complex activates RNF144A [SIGNOR; PMID 34199813]
12. RPS27A+UBE2E1 complex activates RNF144A [SIGNOR; PMID 34199813]
13. RPS27A+UBE2E2 complex activates RNF144A [SIGNOR; PMID 34199813]
14. RPS27A+UBE2E3 complex activates RNF144A [SIGNOR; PMID 34199813]
15. RPS27A+UBE2G1 complex activates RNF144A [SIGNOR; PMID 34199813]
16. RPS27A+UBE2G2 complex activates RNF144A [SIGNOR; PMID 34199813]
17. RPS27A+UBE2H complex activates RNF144A [SIGNOR; PMID 34199813]
18. RPS27A+UBE2I complex activates RNF144A [SIGNOR; PMID 34199813]
19. RPS27A+UBE2J1 complex activates RNF144A [SIGNOR; PMID 34199813]
20. RPS27A+UBE2J2 complex activates RNF144A [SIGNOR; PMID 34199813]
21. RPS27A+UBE2K complex activates RNF144A [SIGNOR; PMID 34199813]
22. RPS27A+UBE2L3 complex activates RNF144A [SIGNOR; PMID 34199813]
23. RPS27A+UBE2L5 complex activates RNF144A [SIGNOR; PMID 34199813]
24. RPS27A+UBE2L6 complex activates RNF144A [SIGNOR; PMID 34199813]
25. RPS27A+UBE2M complex activates RNF144A [SIGNOR; PMID 34199813]
26. RPS27A+UBE2N complex activates RNF144A [SIGNOR; PMID 34199813]
27. RPS27A+UBE2NL complex activates RNF144A [SIGNOR; PMID 34199813]
28. RPS27A+UBE2Q1 complex activates RNF144A [SIGNOR; PMID 34199813]
29. RPS27A+UBE2Q2 complex activates RNF144A [SIGNOR; PMID 34199813]
30. RPS27A+UBE2R2 complex activates RNF144A [SIGNOR; PMID 34199813]
31. RPS27A+UBE2S complex activates RNF144A [SIGNOR; PMID 34199813]
32. RPS27A+UBE2T complex activates RNF144A [SIGNOR; PMID 34199813]
33. RPS27A+UBE2U complex activates RNF144A [SIGNOR; PMID 34199813]
34. RPS27A+UBE2V1 complex activates RNF144A [SIGNOR; PMID 34199813]
35. RPS27A+UBE2V2 complex activates RNF144A [SIGNOR; PMID 34199813]
36. RPS27A+UBE2W complex activates RNF144A [SIGNOR; PMID 34199813]
37. RPS27A+UBE2Z complex activates RNF144A [SIGNOR; PMID 34199813]
38. UBA52+UBE2A complex activates RNF144A [SIGNOR; PMID 34199813]
39. UBA52+UBE2B complex activates RNF144A [SIGNOR; PMID 34199813]
40. UBA52+UBE2C complex activates RNF144A [SIGNOR; PMID 34199813]
41. UBA52+UBE2D1 complex activates RNF144A [SIGNOR; PMID 34199813]
42. UBA52+UBE2D2 complex activates RNF144A [SIGNOR; PMID 34199813]
43. UBA52+UBE2D3 complex activates RNF144A [SIGNOR; PMID 34199813]
44. UBA52+UBE2D4 complex activates RNF144A [SIGNOR; PMID 34199813]
45. UBA52+UBE2E1 complex activates RNF144A [SIGNOR; PMID 34199813]
46. UBA52+UBE2E2 complex activates RNF144A [SIGNOR; PMID 34199813]
47. UBA52+UBE2E3 complex activates RNF144A [SIGNOR; PMID 34199813]
48. UBA52+UBE2G1 complex activates RNF144A [SIGNOR; PMID 34199813]
49. UBA52+UBE2G2 complex activates RNF144A [SIGNOR; PMID 34199813]
50. UBA52+UBE2H complex activates RNF144A [SIGNOR; PMID 34199813]
51. UBA52+UBE2I complex activates RNF144A [SIGNOR; PMID 34199813]
52. UBA52+UBE2J1 complex activates RNF144A [SIGNOR; PMID 34199813]
53. UBA52+UBE2J2 complex activates RNF144A [SIGNOR; PMID 34199813]
54. UBA52+UBE2K complex activates RNF144A [SIGNOR; PMID 34199813]
55. UBA52+UBE2L3 complex activates RNF144A [SIGNOR; PMID 34199813]
56. UBA52+UBE2L5 complex activates RNF144A [SIGNOR; PMID 34199813]
57. UBA52+UBE2L6 complex activates RNF144A [SIGNOR; PMID 34199813]
58. UBA52+UBE2M complex activates RNF144A [SIGNOR; PMID 34199813]
59. UBA52+UBE2N complex activates RNF144A [SIGNOR; PMID 34199813]
60. UBA52+UBE2NL complex activates RNF144A [SIGNOR; PMID 34199813]
61. UBA52+UBE2Q1 complex activates RNF144A [SIGNOR; PMID 34199813]
62. UBA52+UBE2Q2 complex activates RNF144A [SIGNOR; PMID 34199813]
63. UBA52+UBE2R2 complex activates RNF144A [SIGNOR; PMID 34199813]
64. UBA52+UBE2S complex activates RNF144A [SIGNOR; PMID 34199813]
65. UBA52+UBE2T complex activates RNF144A [SIGNOR; PMID 34199813]
66. UBA52+UBE2U complex activates RNF144A [SIGNOR; PMID 34199813]
67. UBA52+UBE2V1 complex activates RNF144A [SIGNOR; PMID 34199813]
68. UBA52+UBE2V2 complex activates RNF144A [SIGNOR; PMID 34199813]
69. UBA52+UBE2W complex activates RNF144A [SIGNOR; PMID 34199813]
70. UBA52+UBE2Z complex activates RNF144A [SIGNOR; PMID 34199813]
71. UBB+UBE2A complex activates RNF144A [SIGNOR; PMID 34199813]
72. UBB+UBE2B complex activates RNF144A [SIGNOR; PMID 34199813]
73. UBB+UBE2C complex activates RNF144A [SIGNOR; PMID 34199813]
74. UBB+UBE2D1 complex activates RNF144A [SIGNOR; PMID 34199813]
75. UBB+UBE2D2 complex activates RNF144A [SIGNOR; PMID 34199813]
76. UBB+UBE2D3 complex activates RNF144A [SIGNOR; PMID 34199813]
77. UBB+UBE2D4 complex activates RNF144A [SIGNOR; PMID 34199813]
78. UBB+UBE2E1 complex activates RNF144A [SIGNOR; PMID 34199813]
79. UBB+UBE2E2 complex activates RNF144A [SIGNOR; PMID 34199813]
80. UBB+UBE2E3 complex activates RNF144A [SIGNOR; PMID 34199813]
81. UBB+UBE2G1 complex activates RNF144A [SIGNOR; PMID 34199813]
82. UBB+UBE2G2 complex activates RNF144A [SIGNOR; PMID 34199813]
83. UBB+UBE2H complex activates RNF144A [SIGNOR; PMID 34199813]
84. UBB+UBE2I complex activates RNF144A [SIGNOR; PMID 34199813]
85. UBB+UBE2J1 complex activates RNF144A [SIGNOR; PMID 34199813]
86. UBB+UBE2J2 complex activates RNF144A [SIGNOR; PMID 34199813]
87. UBB+UBE2K complex activates RNF144A [SIGNOR; PMID 34199813]
88. UBB+UBE2L3 complex activates RNF144A [SIGNOR; PMID 34199813]
89. UBB+UBE2L5 complex activates RNF144A [SIGNOR; PMID 34199813]
90. UBB+UBE2L6 complex activates RNF144A [SIGNOR; PMID 34199813]
91. UBB+UBE2M complex activates RNF144A [SIGNOR; PMID 34199813]
92. UBB+UBE2N complex activates RNF144A [SIGNOR; PMID 34199813]
93. UBB+UBE2NL complex activates RNF144A [SIGNOR; PMID 34199813]
94. UBB+UBE2Q1 complex activates RNF144A [SIGNOR; PMID 34199813]
95. UBB+UBE2Q2 complex activates RNF144A [SIGNOR; PMID 34199813]
96. UBB+UBE2R2 complex activates RNF144A [SIGNOR; PMID 34199813]
97. UBB+UBE2S complex activates RNF144A [SIGNOR; PMID 34199813]
98. UBB+UBE2T complex activates RNF144A [SIGNOR; PMID 34199813]
99. UBB+UBE2U complex activates RNF144A [SIGNOR; PMID 34199813]
100. UBB+UBE2V1 complex activates RNF144A [SIGNOR; PMID 34199813]
101. UBB+UBE2V2 complex activates RNF144A [SIGNOR; PMID 34199813]
102. UBB+UBE2W complex activates RNF144A [SIGNOR; PMID 34199813]
103. UBB+UBE2Z complex activates RNF144A [SIGNOR; PMID 34199813]
104. UBC+UBE2A complex activates RNF144A [SIGNOR; PMID 34199813]
105. UBC+UBE2B complex activates RNF144A [SIGNOR; PMID 34199813]
106. UBC+UBE2C complex activates RNF144A [SIGNOR; PMID 34199813]
107. UBC+UBE2D1 complex activates RNF144A [SIGNOR; PMID 34199813]
108. UBC+UBE2D2 complex activates RNF144A [SIGNOR; PMID 34199813]
109. UBC+UBE2D3 complex activates RNF144A [SIGNOR; PMID 34199813]
110. UBC+UBE2D4 complex activates RNF144A [SIGNOR; PMID 34199813]
111. UBC+UBE2E1 complex activates RNF144A [SIGNOR; PMID 34199813]
112. UBC+UBE2E2 complex activates RNF144A [SIGNOR; PMID 34199813]
113. UBC+UBE2E3 complex activates RNF144A [SIGNOR; PMID 34199813]
114. UBC+UBE2G1 complex activates RNF144A [SIGNOR; PMID 34199813]
115. UBC+UBE2G2 complex activates RNF144A [SIGNOR; PMID 34199813]
116. UBC+UBE2H complex activates RNF144A [SIGNOR; PMID 34199813]
117. UBC+UBE2I complex activates RNF144A [SIGNOR; PMID 34199813]
118. UBC+UBE2J1 complex activates RNF144A [SIGNOR; PMID 34199813]
119. UBC+UBE2J2 complex activates RNF144A [SIGNOR; PMID 34199813]
120. UBC+UBE2K complex activates RNF144A [SIGNOR; PMID 34199813]
121. UBC+UBE2L3 complex activates RNF144A [SIGNOR; PMID 34199813]
122. UBC+UBE2L5 complex activates RNF144A [SIGNOR; PMID 34199813]
123. UBC+UBE2L6 complex activates RNF144A [SIGNOR; PMID 34199813]
124. UBC+UBE2M complex activates RNF144A [SIGNOR; PMID 34199813]
125. UBC+UBE2N complex activates RNF144A [SIGNOR; PMID 34199813]
126. UBC+UBE2NL complex activates RNF144A [SIGNOR; PMID 34199813]
127. UBC+UBE2Q1 complex activates RNF144A [SIGNOR; PMID 34199813]
128. UBC+UBE2Q2 complex activates RNF144A [SIGNOR; PMID 34199813]
129. UBC+UBE2R2 complex activates RNF144A [SIGNOR; PMID 34199813]
130. UBC+UBE2S complex activates RNF144A [SIGNOR; PMID 34199813]
131. UBC+UBE2T complex activates RNF144A [SIGNOR; PMID 34199813]
132. UBC+UBE2U complex activates RNF144A [SIGNOR; PMID 34199813]
133. UBC+UBE2V1 complex activates RNF144A [SIGNOR; PMID 34199813]
134. UBC+UBE2V2 complex activates RNF144A [SIGNOR; PMID 34199813]
135. UBC+UBE2W complex activates RNF144A [SIGNOR; PMID 34199813]
136. UBC+UBE2Z complex activates RNF144A [SIGNOR; PMID 34199813]
137. CEBPA (CCAAT/enhancer-binding protein alpha) represses transcription of RNF144A [ExTRI, NTNU.Curated, PAZAR, DoRothEA confidence D; PMID 22184113]
138. FOXP3 (Forkhead box protein P3) regulates transcription of RNF144A [HTRIdb; PMID 20554955]
139. MTA1 (Metastasis-associated protein MTA1) represses transcription of RNF144A [ExTRI, TRRUST; PMID 22184113]
140. Binding partners, no direction known: UBE2L3 [HINT, HPRD, HuRI, IntAct, Lit-BM-17; PMID 10431818, 24979766, 27312108, 29311602, 19549727, 32296183]; UBE2L6 [BioGRID, HINT, Lit-BM-17; PMID 11722579, 19549727]

Intercellular roles and location: intracellular, plasma membrane, transmembrane, transmembrane predicted